Regulon: FruR regulon
Organism: Staphylococcus capitis SK14
Source: RegPrecise 3
Regulator type: Transcription factor
Regulation mode: repressor
Size: 3 genes in 1 operons
Method: comparative genomics reconstruction; positions are relative to the first gene's start codon
Biological process: Fructose utilization
Effector: Fructose-6-phosphate
Regulator family: DeoR
Regulator locus tag: STACA0001_0331
Regulog: FruR - Staphylococcaceae

Regulated operons:
Operon fruR-fruB-fruA
  Sites: TGAATGTTTTTGATTGTTTG at -86 (score 5.7); TGATTGTTTGTGATAATTTA at -76 (score 5.4); TGATAATTTATGATTGAAAA at -66 (score 5.9)
  fruR (STACA0001_0331): Transcriptional repressor of the fructose operon, DeoR family
  fruB (STACA0001_0330): 1-phosphofructokinase (EC 2.7.1.56)
  fruA (STACA0001_0329): PTS system, fructose-specific IIA component (EC 2.7.1.69) / PTS system, fructose-specific IIB component (EC 2.7.1.69) / PTS system, fructose-specific IIC component (EC 2.7.1.69)
